Organism: Syntrophus aciditrophicus (strain SB)

Member: 2-succinyl-5-enolpyruvyl-6-hydroxy-3-cyclohexene-1-carboxylate synthase, gene menD (SYNAS_28780), UniProt Q2LXE3, EC 2.2.1.9
  isochorismate + 2-oxoglutarate + H(+) = 5-enolpyruvoyl-6-hydroxy-2-succinyl-cyclohex-3-ene-1-carboxylate + CO2 [RHEA:25593]
  Cofactors: Mg(2+), Mn(2+), thiamine diphosphate
  Evidence for the pathway: by sequence model

Pathway: menaquinone biosynthesis (quinol/quinone metabolism) in Syntrophus aciditrophicus (strain SB).
